Lanosterol 14-alpha demethylase (CYP51A1, UniProt Q16850)

Organism: Homo sapiens
Cofactors: Heme
EC: 1.14.13.70

Reactions catalysed:
Lanosterol + 3 Oxygen + 3 NADPH => 4,4-Dimethylcholesta-8,14,24-trienol + Formic acid + 3 NADP + 4 Water
Lanosterol + 3 Oxygen + 3 FMNH2 => 4,4-dimethyl-14α-hydroxymethyl-5α-cholesta-8,24-dien-3β-ol + Formic acid + 4 Water + 3 Flavin Mononucleotide + 4 Hydrogen Ion
4,4-dimethyl-14α-hydroxymethyl-5α-cholesta-8,24-dien-3β-ol + 3 Oxygen + 3 FMNH2 => 4,4-dimethyl-14α-formyl-5α-cholesta-8,24-dien-3β-ol + Formic acid + 4 Water + 4 Hydrogen Ion + 3 Flavin Mononucleotide
4,4-dimethyl-14α-formyl-5α-cholesta-8,24-dien-3β-ol + 3 Oxygen + 3 FMNH2 => 4,4-dimethyl-5α-cholesta-8,14,24-trien-3β-ol + Formic acid + 4 Water + 4 Hydrogen Ion + 3 Flavin Mononucleotide
24,25-Dihydrolanosterol + 3 FMNH2 + 3 Oxygen => Formic acid + 3 Flavin Mononucleotide + 4 Water + Hydrogen Ion + 4,4-dimethyl-14α-hydroxymethyl-5α-cholesta-8-en-3β-ol
4,4-dimethyl-14α-hydroxymethyl-5α-cholesta-8-en-3β-ol + 3 FMNH2 + 3 Oxygen => 4,4-Dimethyl-14α-formyl-5α-cholest-8-en-3β-ol + 3 Flavin Mononucleotide + 4 Water + Formic acid + Hydrogen Ion
4,4-Dimethyl-14α-formyl-5α-cholest-8-en-3β-ol + 3 FMNH2 + 3 Oxygen => 4,4-Dimethyl-5α-cholesta-8,14-dien-3β-ol + 3 Flavin Mononucleotide + Formic acid + 4 Water + Hydrogen Ion

Function:
Catalyzes C14-demethylation of lanosterol; it transforms lanosterol into 4,4'-dimethyl cholesta-8,14,24-triene-3-beta-ol.